Organisms with evidence: Escherichia coli str. K-12 substr. MG1655, Acinetobacter baylyi ADP1, Haloferax volcanii, Caulobacter vibrioides CB15, Saccharolobus solfataricus
Source: MetaCyc

Reactions in order:
1. galactarate => 5-dehydro-4-deoxy-D-glucarate + H2O (EC 4.2.1.42)
   enzyme: D-galactarate dehydratase, gene not recorded
   enzyme: galactarate dehydratase [Escherichia coli], encoded by garD (b3128); cofactors: Fe2+; activated by 2-mercaptoethanol; inhibited by diphosphate, citrate, cacodylate, phosphate, potassium cyanide; located in cytosol
2. H+ + 5-dehydro-4-deoxy-D-glucarate => CO2 + H2O + 2,5-dioxopentanoate (EC 4.2.1.41)
   enzyme: 5-dehydro-4-deoxy-D-glucarate dehydratase [Acinetobacter sp. ADP1], encoded by kdgD (ACIAD0130)
   enzyme: 5-dehydro-4-deoxy-D-glucarate dehydratase, gene not recorded; inhibited by iodoacetamide, iodoacetate, p-chloromercuriphenylsulfonate
3. 2,5-dioxopentanoate + H2O + NADP+ => 2-oxoglutarate + NADPH + 2 H+ (EC 1.2.1.26)
   enzyme: α-ketoglutarate semialdehyde dehydrogenase [Haloferax volcanii], encoded by HVO_B0039
   enzyme: 2,5-dioxovalerate dehydrogenase [Caulobacter crescentus], encoded by xylA (A0A0H3C801)
   enzyme: 2,5-dioxopentanoate dehydrogenase [Sulfolobus solfataricus], encoded by dopDH (SSO3117)
   enzyme: α-ketoglutaric semialdehyde dehydrogenase, encoded by lhpG (Q88NF5)
   enzyme: α-ketoglutarate semialdehyde dehydrogenase [Acinetobacter sp. ADP1], encoded by ACIAD0131

Genes (7): garD, kdgD, HVO_B0039, xylA, dopDH, lhpG, ACIAD0131

Pathway name: D-galactarate degradation II

Identifier: PWY-6497
Pathway class: D-Galactarate Degradation
Part of: superpathway of microbial D-galacturonate and D-glucuronate degradation
Linked pathways: 2-oxoglutarate -> TCA cycle I (prokaryotic)
Expected taxonomic range: Bacteria
Key reactions: galactarate dehydratase
